Reaction: O2 + 2-Heptyl-3-hydroxy-quinolone <-> H+ + Carbon monoxide + n-Octanoylanthranilic acid (SABIO-RK)

Mycobacterium abscessus: With incorporation of two atoms of oxygen (EC 1.13.11), aqdC (B1MFK2). Source: Mycobacterium abscessus subsp. abscessus Is Capable of Degrading Pseudomonas aeruginosa Quinolone Signals (PMID 28303132).
  O2 + 2-Heptyl-3-hydroxy-quinolone => n-Octanoylanthranilic acid + Carbon monoxide + H+; rate law Michaelis-Menten; recombinant; 30 °C; specific enz. activity 0.0008867 katal g^-1, kcat 97.8 ± 19.1 s^-1, concentration(2-Heptyl-3-hydroxy-quinolone) 0 to 2e-05 M, Km(2-Heptyl-3-hydroxy-quinolone) 3.72e-05 ± 9.8e-06 M
  O2 + 2-Heptyl-3-hydroxy-quinolone => n-Octanoylanthranilic acid + Carbon monoxide + H+